Organism: Homo sapiens
Location: Secreted
General function: Involved in hormone activity
Specific function: Stimulates the thyroid. Binds and activates THSR, leading to increased cAMP production
Domains: Cys_knot (PF00007)

Associated metabolites:
Cyclic AMP

Gene Ontology:
Component: extracellular region
Function: hormone activity; binding; protein binding; receptor binding

References:
PMID 15489334, PMID 12508121, PMID 12045258, PMID 12089349, PMID 16210345

Protein: Glycoprotein hormone beta-5 (gene GPHB5, UniProt Q86YW7, HMDBP08130, locus 14q23.2); also called Thyrostimulin subunit beta